OST2 (SGD:S000005629)
GO-CAM causal activity model. Organism: Saccharomyces cerevisiae S288C.

Annotated activities:
- OST2 acts in protein N-linked glycosylation [mutant phenotype: PMID 7593165]
Other statements:
- OST2 (located in endoplasmic reticulum) [high throughput direct assay: PMID 26928762]
- OST2 (part of oligosaccharyltransferase complex) [physical interaction: PMID 9405463]